# INPPL1 (inositol polyphosphate phosphatase like 1)

Organism: Homo sapiens
Source: PhosphoSitePlus regulatory sites

Modified sites with a known effect (3):
- S132 phosphorylation: PPDDRDAsDGEDEKP | function: protein degradation; intracellular localization; protein conformation; enzymatic activity, induced | process: cytoskeletal reorganization | PMID 21770892; 23040614
- K315 ubiquitylation: PVQAFEVkLDVTLGD | function: intracellular localization; enzymatic activity, induced | PMID 19880507
- T958 phosphorylation: APREEPLtPRLKPEG | function: phosphorylation | note: Tyrosine phosphorylation is regulated by T958. | PMID 17219406

Protein type: Carbohydrate Metabolism - inositol phosphate; EC 3.1.3.86; Motility/polarity/chemotaxis; Phosphatase, lipid
UniProt: O15357
